UDP-alpha-D-xylose:[EGF-like domain protein]-3-O-[alpha-D-xylosyl-(1->3)-beta-D-glucosyl]-L-serine 3-alpha-D-xylosyltransferase (configuration-retaining)
KEGG reaction R12637

## Equation
UDP-D-xylose + G03532 <=> UDP + G10913

## Pathways
* Other types of O-glycan biosynthesis (map00514)

## Enzymes
* xylosyl alpha-1,3-xylosyltransferase (EC 2.4.2.62)

## Orthologs
* xylosyl alpha-1,3-xylosyltransferase (XXYLT1, K23800): human XXYLT1

## Cross-references
* RHEA: 22823
